Pathway figure: Where Biology Meets Engineering: Scaling Up Microbial Nutraceuticals to Bridge Nutrition, Therapeutics, and Global Impact
Paper: Where Biology Meets Engineering: Scaling Up Microbial Nutraceuticals to Bridge Nutrition, Therapeutics, and Global Impact. Ahmed M. Elazzazy, et al. Microorganisms. 2025 Mar;13(3). PMC11945976, F4
Text mining of the figure suggests these Homo sapiens genes: G6PD, RPE, XDH, XK

Caption: Key enzymatic steps in the erythritol biosynthetic pathway
